Organism: Homo sapiens

Regulation collected from pathway and interaction resources:
DCAF15 (DDB1- and CUL4-associated factor 15) inhibits [this gene product] [HINT, SIGNOR; PMID 28302793, 31686031, 31693911, 31819272]
ABL1 (Tyrosine-protein kinase ABL1) activates [this gene product] [PhosphoSite, RLIMS-P, SIGNOR, iPTMnet; PMID 27018250]
MYC (Myc proto-oncogene protein) inhibits [this gene product] [SPIKE; PMID 17093053]
Signalling regulators without a cited paper, each activates [this gene product]: ACSS2, ANXA2, CD226, CDKN1B, GPC3, HGF, IL24, LLGL1, MDK, MEGF8, PDGFC, PTGS2, RAB23, SPP1, SREBF1, TGFB1, THBS1, TP53BP2 [Wang]
Signalling regulators without a cited paper, each inhibits [this gene product]: CBS, CCR1, CIAPIN1, COPS5, DLC1, EGR1, HTATIP2, MZF1, NOTCH1, NR0B2, PCLAF, PNPLA2, RHOC, ROCK2, SPRED1, UCN [Wang]
CTCF (Transcriptional repressor CTCF) represses transcription of [this gene product] [ORegAnno, PAZAR, DoRothEA confidence A; PMID 22951020]
FOXP3 (Forkhead box protein P3) regulates transcription of [this gene product] [HTRIdb; PMID 20554955]
MYC (Myc proto-oncogene protein) induces transcription of [this gene product] [DoRothEA-A, ENCODE-proximal, HTRI, HTRIdb, RegNetwork, TRED, DoRothEA confidence A; PMID 12747840]
Phosphorylation at Tyr95 by ABL1 [PhosphoSite, SIGNOR; PMID 27018250]
Phosphorylation at Tyr99 by ABL1 [PhosphoSite, RLIMS-P, SIGNOR; PMID 27018250]
Binding partners, no direction known: CLK2 [HuRI, IntAct; PMID 25416956, 32296183]; CSNK2B [HINT, HuRI, IntAct; PMID 35271311, 32296183]; DDX39B [HINT, HPRD; PMID 35271311, 14667819]; ESR1 [HINT, HPRD, Lit-BM-17; PMID 11704680, 15694343, 21182205]; ESR2 [HPRD, Lit-BM-17, SPIKE; PMID 11704680]; JUN [HINT, HPRD, Lit-BM-17; PMID 11704680, 25609649]; NKAPD1 [HuRI, IntAct; PMID 25416956, 32296183]; PCBP1 [DIP, HINT; PMID 17389360, 35271311]; PPIG [HINT, IntAct; PMID 35271311, 25416956]; [this gene product] [HINT, InnateDB; PMID 18753212, 24795046]; SAP18 [HINT, HuRI, IntAct, Lit-BM-17; PMID 33961781, 35271311, 22365833, 25416956, 32296183, 16051665]; SF3B4 [HINT, IntAct; PMID 35271311, 25416956]; SRPK1 [HINT, InnateDB, IntAct; PMID 23602568, 32707033, 35271311]; SRPK2 [HINT, InnateDB, IntAct, Lit-BM-17; PMID 23602568, 32707033, 33961781, 35271311, 22365833, 25416956, 26167880]; THAP1 [HuRI, IntAct; PMID 25416956, 32296183]

Intercellular roles and location: intracellular
NetPath pathways: Thymic stromal lymphopoietin (TSLP)

Target: RBM39
Identifier: Q14498
Protein name: RNA-binding protein 39